MNXR200731: drug:proton antiport

Reaction: 2 PMF [side 1] + a drug [side 1] = 2 PMF [side 2] + a drug [side 2]
Mass and charge balanced. Transport between compartments.
Compounds:
- PMF (MNXM01; mnx:PMF), H, charge 1, SMILES [H+]
- a drug (MNXM1136198; metacycM:Drugs)

The same reaction in each source database:
- MetaCyc TRANS-RXN0-628 (drug:proton antiport): a drug [inside] + 2 H+ [inside] <=> a drug [outside] + 2 H+ [outside]
